Reaction: 1-O-(trans-sinapoyl)-beta-D-glucose + choline = D-glucose
Not balanced or not checked.
Compounds:
- 1-O-(trans-sinapoyl)-beta-D-glucose (MNXM1106720; chebi:16546), C17H22O10, charge 0, SMILES COC1=CC(/C=C/C(=O)O[C@@H]2O[C@H](CO)[C@@H](O)[C@H](O)[C@H]2O)=CC(OC)=C1O
- choline (MNXM90; chebi:15354), C5H14NO, charge 1, SMILES C[N+](C)(C)CCO
- D-glucose (MNXM1364061; chebi:4167), C6H12O6, charge 0, SMILES OC[C@H]1OC(O)[C@H](O)[C@@H](O)[C@@H]1O

The same reaction in each source database:
- ModelSEED: Choline + 1-O-Sinapoyl-beta-D-glucose = D-Glucose

Names: sinapoylglucose--choline O-sinapoyltransferase
EC numbers: 2.3.1.91 (sinapoylglucose--choline O-sinapoyltransferase)
Source identifiers: ModelSEED rxn43907
MetaNetX MNXR185427
